RHEA:29631: D-maltotetraose + H2O = D-maltotriose + alpha-D-glucose

Participants:
- D-maltotetraose [α-D-Glcp-(1→4)-α-D-Glcp-(1→4)-α-D-Glcp-(1→4)-D-Glcp]: CHEBI:143180; formula C24H42O21, charge 0; SMILES OC[C@H]1O[C@H](O[C@H]2[C@H](O)[C@@H](O)[C@@H](O[C@H]3[C@H](O)[C@@H](O)[C@@H](O[C@H]4[C@H](O)[C@@H](O)C(O)O[C@@H]4CO)O[C@@H]3CO)O[C@@H]2CO)[C@H](O)[C@@H](O)[C@@H]1O
- H2O [water]: CHEBI:15377; formula H2O, charge 0; SMILES O
- D-maltotriose [α-D-Glcp-(1→4)-α-D-Glcp-(1→4)-D-Glcp]: CHEBI:140999; formula C18H32O16, charge 0; SMILES OC[C@H]1O[C@H](O[C@H]2[C@H](O)[C@@H](O)[C@@H](O[C@H]3[C@H](O)[C@@H](O)C(O)O[C@@H]3CO)O[C@@H]2CO)[C@H](O)[C@@H](O)[C@@H]1O
- alpha-D-glucose [α-D-glucose]: CHEBI:17925; formula C6H12O6, charge 0; SMILES OC[C@H]1O[C@H](O)[C@H](O)[C@@H](O)[C@@H]1O
Reaction SMILES (left to right): OC[C@H]1O[C@H](O[C@H]2[C@H](O)[C@@H](O)[C@@H](O[C@H]3[C@H](O)[C@@H](O)[C@@H](O[C@H]4[C@H](O)[C@@H](O)C(O)O[C@@H]4CO)O[C@@H]3CO)O[C@@H]2CO)[C@H](O)[C@@H](O)[C@@H]1O.[H]O[H]>>OC[C@H]1O[C@H](O[C@H]2[C@H](O)[C@@H](O)[C@@H](O[C@H]3[C@H](O)[C@@H](O)C(O)O[C@@H]3CO)O[C@@H]2CO)[C@H](O)[C@@H](O)[C@@H]1O.OC[C@H]1O[C@H](O)[C@H](O)[C@@H](O)[C@@H]1O
Status: approved, chemically balanced.

Enzymes curated in Swiss-Prot (1 proteins, 1 organisms):
- Homo sapiens (Human): MGAM, Maltase-glucoamylase (O43451; physiological direction left-to-right; experimental; PMID:18036614, PMID:18356321, PMID:22058037)

Literature: PMID:22058037, PMID:9529892, PMID:18036614
